EC 6.2.1.23: dicarboxylate-CoA ligase (BRENDA)
Reaction: ATP + an alpha,omega-dicarboxylate + CoA = AMP + diphosphate + an omega-carboxyacyl-CoA
Class: Ligases > Forming carbon-sulfur bonds > Acid-thiol ligases
Synonyms: Carboxylyl-CoA synthetase
MetaCyc pathways: 8-amino-7-oxononanoate biosynthesis III; fatty acid biosynthesis initiation (mitochondria); fatty acid biosynthesis initiation (plant mitochondria)
KEGG pathways: Biotin metabolism; Microbial metabolism in diverse environments

Protein:
- Rattus norvegicus [Vamecq 1985]

Natural substrates and products:
- the dicarboxylyl-CoA synthetase appears to catalyze an essential step in the degradation of dicarboxylic acids; Rattus norvegicus [Vamecq 1985]

Substrates and products:
- ATP + decanedioic acid + CoA -> AMP + diphosphate + decanedioyl-CoA; Rattus norvegicus [Vamecq 1985]
- ATP + dodec-2-enedioic acid + CoA -> AMP + diphosphate + dodec-2-enedioyl-CoA (i.e. traumatic acid, at 40% of the activity relative to dodecanedioic acid); Rattus norvegicus [Vamecq 1985]
- ATP + dodecanedioic acid + CoA -> AMP + diphosphate + dodecanedioyl-CoA (highest activity with dodecandioic acid , ATP cannot be replaced by GTP); Rattus norvegicus [Vamecq 1985]
- ATP + heptanedioic acid + CoA -> AMP + diphosphate + heptanedioyl-CoA; Rattus norvegicus [Vamecq 1985]
- ATP + hexadecanedioic acid + CoA -> AMP + diphosphate + hexadecanedioyl-CoA; Rattus norvegicus [Vamecq 1985]
- ATP + hexanedioic acid + CoA -> AMP + diphosphate + hexanedioyl-CoA; Rattus norvegicus [Vamecq 1985]
- ATP + octanedioic acid + CoA -> AMP + diphosphate + octanedioyl-CoA; Rattus norvegicus [Vamecq 1985]
- ATP + pentanedioic acid + CoA -> AMP + diphosphate + pentanedioyl-CoA; Rattus norvegicus [Vamecq 1985]
- ATP + tetradecanedioic acid + CoA -> AMP + diphosphate + tetradecanedioyl-CoA; Rattus norvegicus [Vamecq 1985]

Inhibitors (-):
- AMP (product inhibition); Rattus norvegicus [Vamecq 1985]
- diphosphate (product inhibition); Rattus norvegicus [Vamecq 1985]

KM:
- 0.55 mM for ATP; Rattus norvegicus [Vamecq 1985]
- 2.5 mM for dodecanedioic acid; Rattus norvegicus [Vamecq 1985]

Localisation:
- endoplasmic reticulum; Rattus norvegicus [Vamecq 1985]
- microsome; Rattus norvegicus [Vamecq 1985]

Source tissue:
- no activity detected in kidney, jejunum, heart, lung, skeletal muscle, smooth muscle, cerebrum, brain stem; Rattus norvegicus [Vamecq 1985]
- liver; Rattus norvegicus [Vamecq 1985]

pH optimum:
- 6.5 (dodecanedioic acid); Rattus norvegicus [Vamecq 1985]

pH range:
- 7.4-8.5 (pH 7.4: 40% of maximal activity, pH 8.5: 70% of maximal activity with dodecanedioic acid); Rattus norvegicus [Vamecq 1985]

Stability:
- freezing and thawing of liver homogenates strongly diminishes its activity within several h; Rattus norvegicus [Vamecq 1985]
- preincubation of fresh liver homogenate in the absence of substrate and cofactors leads to a loss of 75% of its activity within 30 min; Rattus norvegicus [Vamecq 1985]

References:
[Vamecq 1985] Vamecq, J.; de Hoffmann, E.; van Hoof, F. The microsomal dicarboxylyl-CoA synthetase (1985), Biochem. J., 230, 683-693.